Liver steatosis adverse outcome pathway
Organism: Homo sapiens. WikiPathways WP4010.
Classified as: disease pathway; fatty liver disease; hepatocyte

This liver steatosis AOP starts from the top with different molecular initiating events going down towards liver steatosis. The black nodes are Key Events and green nodes are molecular pathways. 

Adverse outcome pathway liver steatosis; the accumulation of lipids in hepatocytes, caused either by over-nutrition, visceral obesity, metabolic syndrome, or environmental toxins. Liver steatosis can be divided into three main categories: alcoholic liver disease (ALD), non-alcoholic  liver disease (NAFLD), and toxicant-associated liver disease (TAFLD).Review on liver steatosis.

Steps of the pathway:
- KE478: Activation, NRF2 leads to KE479: Activation, NR1H4
- KE478: Activation, NRF2 -- [NRF2 pathway]
- KE479: Activation, NR1H4 leads to KE227: Activation, PPARα
- KE479: Activation, NR1H4 -- [Farnesoid X Receptor Pathway]
- KE227: Activation, PPARα leads to KE167: Activation, LXR
- KE227: Activation, PPARα leads to KE140: Decreased, HSD17B10 expression
- KE167: Activation, LXR -- [Liver X Receptor Pathway]
- KE167: Activation, LXR leads to KE264: Activation, SREBP-1c
- KE167: Activation, LXR leads to KE66: Activation, ChREBP
- KE264: Activation, SREBP-1c -- [AMP-activated Protein Kinase (AMPK) Signaling]
- KE264: Activation, SREBP-1c -- [Sterol Regulatory Element-Binding Proteins (SREBP) signalling]
- KE264: Activation, SREBP-1c leads to KE116: Activation, FAS
- KE116: Activation, FAS leads to KE89: Synthesis, De Novo FA
- KE89: Synthesis, De Novo FA leads to KE291: Accumulation, Triglyceride
- KE291: Accumulation, Triglyceride leads to Cytoplasm displacement; Endoplasmic reticulum stress; Nucleus distortion; Mitochondrial distruption
- Cytoplasm displacement; Endoplasmic reticulum stress; Nucleus distortion; Mitochondrial distruption leads to Fatty liver cells
- Fatty liver cells leads to KE345: Liver steatosis
- KE66: Activation, ChREBP leads to KE264: Activation, SREBP-1c
- KE66: Activation, ChREBP -- [Angiopoietin Like Protein 8 Regulatory Pathway]
- KE140: Decreased, HSD17B10 expression -- [Branched-chain amino acid catabolism]
- KE140: Decreased, HSD17B10 expression leads to KE860: Decreased, Mitochondrial Fatty Acid Beta Oxidation
- KE860: Decreased, Mitochondrial Fatty Acid Beta Oxidation -- [Mitochondrial LC-Fatty Acid Beta-Oxidation]
- KE860: Decreased, Mitochondrial Fatty Acid Beta Oxidation leads to KE327: Accumulation, Fatty acid
- KE327: Accumulation, Fatty acid -- [Lipid Metabolism Pathway]
- KE327: Accumulation, Fatty acid leads to KE291: Accumulation, Triglyceride
- KE18: Activation, AhR -- [Aryl Hydrocarbon Receptor Netpath]
- KE18: Activation, AhR leads to KE258: Activation, SCD-1
- KE18: Activation, AhR leads to KE466: Up Regulation, LDLR (low density lipoprotein receptor)
- KE258: Activation, SCD-1 leads to KE89: Synthesis, De Novo FA
- KE466: Up Regulation, LDLR (low density lipoprotein receptor) -- [Metabolic pathway of LDL]
- KE466: Up Regulation, LDLR (low density lipoprotein receptor) leads to KE115: Increase, FA Influx
- KE115: Increase, FA Influx -- [Fatty acid transporters]
- KE115: Increase, FA Influx leads to KE291: Accumulation, Triglyceride
- KE1214: Altered gene expression specific to CAR activation, Hepatocytes leads to KE245: Activation, PXR/SXR
- KE1214: Altered gene expression specific to CAR activation, Hepatocytes inhibits KE167: Activation, LXR
- KE1214: Altered gene expression specific to CAR activation, Hepatocytes inhibits KE228: demethylation, PPARg promoter
- KE1214: Altered gene expression specific to CAR activation, Hepatocytes -- [Constitutive Androstane Receptor Pathway]
- KE245: Activation, PXR/SXR -- [Pregnane X Receptor pathway]
- KE245: Activation, PXR/SXR inhibits KE471: Inhibition, FoxA2
- KE245: Activation, PXR/SXR leads to KE54 Up Regulation, CD36
- KE245: Activation, PXR/SXR leads to KE258: Activation, SCD-1
- KE471: Inhibition, FoxA2 -- [Foxa2 Pathway]
- KE471: Inhibition, FoxA2 leads to KE474: Down Regulation, HMGCS2
- KE471: Inhibition, FoxA2 leads to KE472: Down Regulation, CPT1A
- KE474: Down Regulation, HMGCS2 -- [Cholesterol metabolism]
- KE474: Down Regulation, HMGCS2 leads to KE860: Decreased, Mitochondrial Fatty Acid Beta Oxidation
- KE472: Down Regulation, CPT1A leads to KE860: Decreased, Mitochondrial Fatty Acid Beta Oxidation
- KE54 Up Regulation, CD36 leads to KE115: Increase, FA Influx
- KE228: demethylation, PPARg promoter -- [PPAR Gamma Pathway]
- KE228: demethylation, PPARg promoter leads to KE140: Decreased, HSD17B10 expression
- KE228: demethylation, PPARg promoter leads to KE54 Up Regulation, CD36
- KE228: demethylation, PPARg promoter leads to KE264: Activation, SREBP-1c
- [PPAR Alpha Pathway] -- KE227: Activation, PPARα
- [PPAR Beta/Delta pathway] -- KE232: Decreased, PPAR-beta activation
- KE232: Decreased, PPAR-beta activation leads to KE140: Decreased, HSD17B10 expression
- [Fatty Acid Biosynthesis] -- KE89: Synthesis, De Novo FA

Linked pathways: Lipid Metabolism Pathway; NRF2 pathway; Mitochondrial LC-Fatty Acid Beta-Oxidation; Liver X Receptor Pathway; Farnesoid X Receptor Pathway; PPAR Alpha Pathway; Aryl Hydrocarbon Receptor Netpath; Branched-chain amino acid catabolism; Metabolic pathway of LDL; Angiopoietin Like Protein 8 Regulatory Pathway; Cholesterol metabolism; Pregnane X Receptor pathway; Constitutive Androstane Receptor Pathway; AMP-activated Protein Kinase (AMPK) Signaling; Sterol Regulatory Element-Binding Proteins (SREBP) signalling; Fatty acid transporters; Fatty Acid Biosynthesis; PPAR Gamma Pathway; PPAR Beta/Delta pathway; Foxa2 Pathway
References:
- Hashimoto K et al. (2011) Crosstalk of thyroid hormone receptor and liver X receptor in lipid metabolism and beyond [Review]. Endocr J. PMID 21908933
- Bock KW (2011) From differential induction of UDP-glucuronosyltransferases in rat liver to characterization of responsible ligand-activated transcription factors, and their multilevel crosstalk in humans. Biochem Pharmacol. PMID 21420387
- Dentin R et al. (2006) Liver-specific inhibition of ChREBP improves hepatic steatosis and insulin resistance in ob/ob mice. Diabetes. PMID 16873678
- Nebert DW et al. (1991) Human AH locus polymorphism and cancer: inducibility of CYP1A1 and other genes by combustion products and dioxin. Pharmacogenetics. PMID 1844873
- Kolluri SK et al. (1999) p27(Kip1) induction and inhibition of proliferation by the intracellular Ah receptor in developing thymus and hepatoma cells. Genes Dev. PMID 10398686
- Hariparsad N et al. (2009) Identification of pregnane-X receptor target genes and coactivator and corepressor binding to promoter elements in human hepatocytes. Nucleic Acids Res. PMID 19129222
- Pavek P et al. (2008) Xenobiotic-induced transcriptional regulation of xenobiotic metabolizing enzymes of the cytochrome P450 superfamily in human extrahepatic tissues. Curr Drug Metab. PMID 18288955
- Mellor CL et al. (2016) The identification of nuclear receptors associated with hepatic steatosis to develop and extend adverse outcome pathways. Crit Rev Toxicol. PMID 26451809
- Kodama S (2004) Nuclear receptors CAR and PXR cross talk with FOXO1 to regulate genes that encode drug-metabolizing and gluconeogenic enzymes Mol Cell Biol. PMID 15340055
- Handschin C et al. (2005) Regulatory network of lipid-sensing nuclear receptors: roles for CAR, PXR, LXR, and FXR. Arch Biochem Biophys. PMID 15581595
- Sugatani J et al. (2001) The phenobarbital response enhancer module in the human bilirubin UDP-glucuronosyltransferase UGT1A1 gene and regulation by the nuclear receptor CAR. Hepatology. PMID 11343253
- Maglich JM et al. (2003) Identification of a novel human constitutive androstane receptor (CAR) agonist and its use in the identification of CAR target genes. J Biol Chem. PMID 12611900
- Shimada T et al. (2001) Metabolic activation of polycyclic aromatic hydrocarbons and other procarcinogens by cytochromes P450 1A1 and P450 1B1 allelic variants and other human cytochromes P450 in Salmonella typhimurium NM2009. Drug Metab Dispos. PMID 11502724
- Quattrochi LC et al. (1994) The human CYP1A2 gene and induction by 3-methylcholanthrene. A region of DNA that supports AH-receptor binding and promoter-specific induction. J Biol Chem. PMID 8120057
- Tang YM et al. (1996) Isolation and characterization of the human cytochrome P450 CYP1B1 gene. J Biol Chem. PMID 8910454
- Maglich JM et al. (2004) The nuclear receptor CAR is a regulator of thyroid hormone metabolism during caloric restriction. J Biol Chem. PMID 15004031
- Brigitte Landesmann et al. (2012) Description of Prototype Modes-of-Action Related to Repeated Dose Toxicity http://publications.jrc.ec.europa.eu/repository/bitstream/JRC75689/lb-na-25631-en-n.pdf. ISBN 9789279277443
- Echchgadda I et al. (2007) The xenobiotic-sensing nuclear receptors pregnane X receptor, constitutive androstane receptor, and orphan nuclear receptor hepatocyte nuclear factor 4alpha in the regulation of human steroid-/bile acid-sulfotransferase. Mol Endocrinol. PMID 17595319